An integrated network for phenylpropanoid regulation in the grape berry
Constructing Integrated Networks for Identifying New Secondary Metabolic Pathway Regulators in Grapevine: Recent Applications and Future Opportunities. Darren C. J. Wong, et al. Front Plant Sci. 2017;8:505. PMC5388765, F1

An integrated network for phenylpropanoid regulation in the grape berry. Circle, diamond, square, and triangle nodes represent enzyme-coding genes, transcription factors (TFs), long non-coding RNAs (lncRNAs), and micro RNAs (miRNAs), respectively. Gray and light blue solid edges connecting circle and square nodes depict positive and negative RNA-Seq-derived co-expression correlations, respectively. Dashed and dotted lines depict predicted miRNA-gene interaction and lncRNA-gene co-location (within 100 kb). Clusters I, II and III connect genes belonging to the early phenylpropanoid and flavonoid (ePP and Fla) sub-pathways. Cluster IV shows a dense group containing predominantly PHENYLALANINE AMMONIA-LYASE (PAL) and STILBENE SYNTHASE (STS) genes that are largely co-expressed with positive co-expression correlations. Purple edges represent positive co-expression correlations between TFs and early phenylpropanoid pathway genes. Pie chart colors represent the presence of selected TF-binding sites (based on cis-regulatory element enrichment analysis) in promoter regions of the corresponding enzyme-coding genes. Light blue border edges depict STS genes located in chromosome 10.

Possible Homo sapiens genes, matched automatically to the figure's text: MYB, COMT, VIT, ERF
